# DHEA signalling
Organism: Mus musculus
Source: CellChatDB v2

Ligand -> receptor pairs (+ joins subunits):
1. DHEA (made or released through Ubash3b) -> Esr1 (non-protein signaling)
2. DHEA (made or released through Ubash3b) -> Nr1i2 (non-protein signaling)
3. DHEA (made or released through Ubash3b) -> Ppara (non-protein signaling; PMID 18079279)

Ligand-side genes: Ubash3b (Ubiquitin-associated and SH3 domain-containing protein B)
Receptor genes: Esr1 (Estrogen receptor); Nr1i2 (Nuclear receptor subfamily 1 group I member 2); Ppara (Peroxisome proliferator-activated receptor alpha)